RHEA:57528: a 5'-end ribonucleotide-RNA + a ribonucleoside 5'-triphosphate + ATP + H2O = a 5'-end phospho-ribonucleoside-ribonucleotide-RNA + AMP + 2 diphosphate + H(+)

Participants:
- a 5'-end ribonucleotide-RNA: GENERIC:14921; reactive part 5'-end ribonucleotide residue (CHEBI:138282)
- a ribonucleoside 5'-triphosphate [nucleoside 5'-triphoshate(4−)]: CHEBI:61557; formula C5H8O13P3R, charge -4; SMILES *[C@@H]1O[C@H](COP(=O)([O-])OP(=O)([O-])OP(=O)([O-])[O-])[C@@H](O)[C@H]1O
- ATP [ATP(4−)]: CHEBI:30616; formula C10H12N5O13P3, charge -4; SMILES Nc1ncnc2c1ncn2[C@@H]1O[C@H](COP(=O)([O-])OP(=O)([O-])OP(=O)([O-])[O-])[C@@H](O)[C@H]1O
- H2O [water]: CHEBI:15377; formula H2O, charge 0; SMILES O
- a 5'-end phospho-ribonucleoside-ribonucleotide-RNA: GENERIC:14919; reactive part 5'-phospho-ribonucleoside-ribonucleotide residue (CHEBI:141856)
- AMP [adenosine 5'-monophosphate(2−)]: CHEBI:456215; formula C10H12N5O7P, charge -2; SMILES Nc1ncnc2c1ncn2[C@@H]1O[C@H](COP(=O)([O-])[O-])[C@@H](O)[C@H]1O
- H(+) [hydron]: CHEBI:15378; formula H, charge 1; SMILES [H+]
- 2 x diphosphate [diphosphate(3−)]: CHEBI:33019; formula HO7P2, charge -3; SMILES O=P([O-])([O-])OP(=O)([O-])O
Reaction SMILES (left to right): *O[C@H]1[C@@H](O)[C@H](*)O[C@@H]1COP(=O)([O-])[O-].*[C@@H]1O[C@H](COP(=O)([O-])OP(=O)([O-])OP(=O)([O-])[O-])[C@@H](O)[C@H]1O.NC1=NC=NC2=C1N=CN2[C@@H]1O[C@H](COP(=O)([O-])OP(=O)([O-])OP(=O)([O-])[O-])[C@@H](O)[C@H]1O.[H]O[H]>>*O[C@H]1[C@@H](O)[C@H](*)O[C@@H]1COP(=O)([O-])O[C@H]1[C@@H](O)[C@H](*)O[C@@H]1COP(=O)([O-])[O-].NC1=NC=NC2=C1N=CN2[C@@H]1O[C@H](COP(=O)([O-])[O-])[C@@H](O)[C@H]1O.O=P([O-])([O-])OP(=O)([O-])O.O=P([O-])([O-])OP(=O)([O-])O.[H+]
Status: approved, chemically balanced.
Gene Ontology function: GO:0097748 3'-5' RNA polymerase activity
Comment: Multi-step reaction: RHEA:57532, RHEA:57536 and RHEA:57540 The reaction uses a template to determine which ribonucleotide to add
General form of 1 reaction(s):
- a 5'-end ribonucleotide-tRNA(His) + GTP + ATP + H2O = a 5'-end phospho-guanosine-ribonucleotide-tRNA(His) + AMP + 2 diphosphate + H(+) (RHEA:54564)

Enzymes curated in Swiss-Prot (1 proteins, 1 organisms):
- Saccharomyces cerevisiae (strain ATCC 204508 / S288c) (Baker's yeast): THG1, tRNA(His) guanylyltransferase (P53215; physiological direction left-to-right; experimental; PMID:16731615, PMID:24548272, PMID:33790044)

Literature: PMID:24548272, PMID:27484477, PMID:22456265
